Organism: Homo sapiens
Source: DIANA-TarBase

Experimentally supported targets (70):
ACO2, AHNAK, ANO6, ASCC3, ASPH, ATP6V1B2, ATP6V1G1, ATXN7L3B, BUB3, CANX, CDC42EP3, CEP170, COX7C, DHX32, DLST, DUSP10, DYNC1LI2, EPB41L3, EXT1, FAM167A, FKBP1A, FMNL2, GBA2, GPN1, GRN,
GSPT1, GTPBP2, HDAC1, HNRNPK, HUWE1, ICAM1, INTS11, IPO5, KIFC1, LMO4, LMO7, LNPEP, LOXL2, MAN2A1, MAPKAPK2, MME, NAV1, NCOA7, NFE2L2, NOTCH2, NUP58, OAS2, OXA1L, PIAS1, PRKD3,
PRRC2C, PSMD2, PTK2B, RBM12, RNF38, RPLP1, RPS18, RSL1D1, S100PBP, SH3BP4, SQOR, SRP68, TAF10, TNKS2, TRIB2, TSC22D2, TUBB2A, UGP2, URGCP-MRPS24, ZBTB32

microRNA: hsa-miR-1226-5p
